Reaction: N-acetyl-L-tryptophan (MNXM1105825) + O2 (MNXM735438) = N-Acetyl-alpha,beta-Didehydro-L-tryptophan (MNXM168439) + H2O2 (MNXM732620)
Not balanced or not checked.
Compounds:
- N-acetyl-L-tryptophan (MNXM1105825; chebi:143877), C13H13N2O3, charge -1, SMILES CC(=O)N[C@@H](CC1=CNC2=CC=CC=C12)C(=O)[O-]
- O2 (MNXM735438; chebi:15379), O2, charge 0, SMILES O=O
- N-Acetyl-alpha,beta-Didehydro-L-tryptophan (MNXM168439; sabiorkM:21292)
- H2O2 (MNXM732620; chebi:16240), H2O2, charge 0, SMILES [H]OO[H]

The same reaction in each source database:
- SABIO-RK: O2 + N-Acetyl-L-tryptophan = H2O2 + N-Acetyl-alpha,beta-Didehydro-L-tryptophan

Names: tryptophan alpha,beta-oxidase
EC numbers: 1.3.3.10 (tryptophan alpha,beta-oxidase)
Source identifiers: SABIO-RK 7182
MetaNetX MNXR144455
